Pathway: glycolysis
Organism: Burkholderia thailandensis (strain ATCC 700388 / DSM 13276 / CCUG 48851 / CIP 106301 / E264)

Class: Carbohydrate degradation

Sub-pathway: D-glyceraldehyde 3-phosphate and glycerone phosphate from D-glucose
Step 2 of 4: Glucose-6-phosphate isomerase, gene pgi (BTH_I2132), UniProt Q2SWP6, EC 5.3.1.9
  alpha-D-glucose 6-phosphate = beta-D-fructose 6-phosphate [RHEA:11816]
  Location: Cytoplasm
  Evidence for the pathway: by sequence model

Sub-pathway: pyruvate from D-glyceraldehyde 3-phosphate
Step 3 of 5: 2,3-bisphosphoglycerate-dependent phosphoglycerate mutase, gene gpmA (BTH_I0416), UniProt Q2T1H5, EC 5.4.2.11
  (2R)-2-phosphoglycerate = (2R)-3-phosphoglycerate [RHEA:15901]
  Function: Catalyzes the interconversion of 2-phosphoglycerate and 3-phosphoglycerate.
  Evidence for the pathway: by sequence model
Step 4 of 5: Enolase, gene eno (BTH_I1894), UniProt Q2SXC5, EC 4.2.1.11
  (2R)-2-phosphoglycerate = phosphoenolpyruvate + H2O [RHEA:10164]
  Cofactors: Mg(2+)
  Location: Cytoplasm. Secreted. Cell surface
  Evidence for the pathway: by sequence model
